Unknown, MIE leads to Increase, Reactive oxygen species
Key event relationship 1161, AOP-Wiki
Upstream event: Unknown, MIE
Downstream event: Increase, Reactive oxygen species

Part of:
- unknown MIE leading to renal failure and mortality (AOP 186)